Caption: Structures and the generalized metabolic pathway of OP pesticides considered in this study. (A) The central structure represents the general structure for OP pesticides, where X can be a sulfur or an oxygen atom, and usually, no more than two sulfur atoms are bound to the phosphor atom. OTPs and OPOs contain a sulfur or an oxygen atom, respectively, which is connected via a double bond to the central phosphate. R1 and R2 are alkyl groups, typically methyl or ethyl, and sometimes propyl groups. R3 can be aromatic or aliphatic (Supporting Information table S1). (B) Metabolic scheme of OTP and OPO pesticides. In the liver, OTPs can be detoxified to urinary metabolites by CYP450-mediated oxidative cleavage, or they can be bioactivated to OPOs by CYP450-mediated oxidative desulfuration. OPOs can be detoxified to urinary metabolites by CYP450-mediated oxidative cleavage in the liver or hydrolysis by paraoxonase 1 (PON1) enzymes in the plasma and liver
Paper: Development of a
Generic Physiologically Based Kinetic
Model for the Prediction of Internal Exposure to Organophosphate Pesticides. Thijs M. J. A. Moerenhout, et al. Environ Sci Technol. 2024 Oct 22;58(42). PMC11500413, F1
Pathway figure: Structures and the generalized metabolic pathway of OP pesticides considered in this study
